# Tamoxifen
KEGG drug group DG00734

Class
- Antineoplastic
- DG01585  Estrogen receptor antagonist
- DG01620  Tamoxifene-type antineoplastic
- Hormonal agent
- DG01619  Estrogen receptor antagonist/modulator
- Metabolizing enzyme substrate
- DG01644  CYP2D6 substrate
- DG01633  CYP3A/CYP3A4 substrate
- DG02913  CYP3A4 substrate

Members
- D08559  Tamoxifen (INN)
- D00966  Tamoxifen citrate (JP19/USP)  <JP/US>

Comment
- ATC code: L02BA01
